Curated chemical-gene interactions, Comparative Toxicogenomics Database
Organism: Rattus norvegicus

Effects on cell and tissue processes:
- [1,2-bis(2,4,6-tribromophenoxy)ethane affects cellular metabolic process] which results in decreased abundance of the compound, in Serum (PMID 38969211)

Compound: 2,8-dihydroxyquinoline (MeSH C049535)
